A KEGG ortholog group

Pathways:
- Longevity regulating pathway - worm (map04212)
- Legionellosis (map05134)

Functional classification:
- KEGG Orthology (KO) > Brite Hierarchies > Protein families: genetic information processing > Transcription factors
- Transcription factors > Eukaryotic type > Helix-turn-helix > Heat shock factors

The ortholog described above: heat shock transcription factor 1
KEGG ortholog K09414
Symbol: HSF1

Genes in model organisms:
- Homo sapiens (human): HSF1
- Mus musculus (house mouse): Hsf1
- Drosophila melanogaster (fruit fly): Hsf
- Caenorhabditis elegans (nematode): hsf-1
- Rattus norvegicus (rat): Hsf1
- Danio rerio (zebrafish): hsf1

References:
- Guo Y et al. Evidence for a mechanism of repression of heat shock factor 1 transcriptional activity by a multichaperone complex. J Biol Chem 276:45791-9 (2001) doi:10.1074/jbc.M105931200
